AB clearance under physiological conditions and after stroke
From Stroke to Dementia: a Comprehensive Review Exposing Tight Interactions Between Stroke and Amyloid-β Formation. Romain Goulay, et al. Transl Stroke Res. 2020;11(4):601-614. PMC7340665, F1

Aβ clearance under physiological conditions and after stroke. Under physiological conditions, Aβ is drained from the brain through a LRP-1 transcytosis pathway, which releases Aβ into the bloodstream; through the interstitial fluid/cerebral blood flow, i.e., perivascular (or glymphatic) Aβ clearance; and/or through enzymatic degradation and cellular uptake. After an ischemic stroke, these pathways may be impaired: (1) Blood–brain barrier leakage and astrocyte end-feet detachment, allowing circulating Aβ to enter the brain parenchyma. (2) Oxidation of the LRP-1 receptor, leading to an impairment to bind Aβ and to shuttle Aβ from the parenchyma to the luminal side of vessels. (3) Disrupted perivascular space circulation. (4) Hypoxia leading to an overproduction of Aβ in the vessels’ muscular layer. These processes can lead to Aβ deposition within the brain and cerebral vessels, leading to early amyloid angiopathy and neurotoxicity involved in dementia and Alzheimer’s disease

Possible Homo sapiens genes, matched automatically to the figure's text: LRP1, TFCP2
